A KEGG ortholog group

Pathways:
Thermogenesis (map04714)

Diseases:
Mitochondrial complex I deficiency (H00473)

Functional classification:
KEGG Orthology (KO) > Brite Hierarchies > Protein families: genetic information processing > Mitochondrial biogenesis
Mitochondrial biogenesis > Mitochondrial quality control factors > Mitochondrial respiratory chain complex assembly factors > Complex-I assembly factors

The ortholog described above: NADH dehydrogenase [ubiquinone] 1 alpha subcomplex assembly factor 8
KEGG ortholog K24726
Symbol: NDUFAF8

Genes in model organisms:
Homo sapiens (human): NDUFAF8
Mus musculus (house mouse): Ndufaf8
Drosophila melanogaster (fruit fly): CG42380
Caenorhabditis elegans (nematode): C34E10.12
Rattus norvegicus (rat): Ndufaf8
Danio rerio (zebrafish): ndufaf8

References:
Floyd BJ et al. Mitochondrial Protein Interaction Mapping Identifies Regulators of Respiratory Chain Function. Mol Cell 63:621-632 (2016) doi:10.1016/j.molcel.2016.06.033
